A drug

## Properties
- Formula: C19H15O4. K
- Exact mass: 346.0607
- Mol weight: 346.42

## Efficacy
- Anticoagulant, Vitamin K antagonist

## Targets
- VKORC1
- NQO1

## Pathways of the targets
- Ubiquinone and other terpenoid-quinone biosynthesis (hsa00130)

## Metabolism
- Enzyme: CYP2C9

## Class
- Blood modifier agent
- DG01950  Antithrombotic agent
- DG01708  Coumarin anticoagulant
- DG01760  Warfarin and analog
- Metabolizing enzyme substrate
- DG01642  CYP2C9 substrate

Name of this drug: Warfarin potassium (JP19)
KEGG drug D01280
Also called: Athrombin-K (TN)

## Classification
- Anatomical Therapeutic Chemical (ATC) classification > B BLOOD AND BLOOD FORMING ORGANS > B01 ANTITHROMBOTIC AGENTS > B01A ANTITHROMBOTIC AGENTS > B01AA Vitamin K antagonists > B01AA03 Warfarin
- USP drug classification > Blood Products and Modifiers > Anticoagulants > Vitamin K Antagonist > Warfarin
- Therapeutic category of drugs in Japan > 3  Agents affecting metabolism > 33  Blood and body fluid agents > 333  Anticoagulants > 3332  Dicumarols
- Drug groups > Blood modifier agent > DG01950  Antithrombotic agent > DG01708  Coumarin anticoagulant > DG01760  Warfarin and analog > DG00149  Warfarin
- Drug groups > Metabolizing enzyme substrate > DG01642  CYP2C9 substrate > DG00149  Warfarin
- Target-based classification of drugs > Enzymes > Oxidoreductases (EC1) > NAD(P)H dehydrogenase > NQO1
- Target-based classification of drugs > Enzymes > Oxidoreductases (EC1) > Vitamin-K-epoxide reductase > VKORC1
- Drugs listed in the Japanese Pharmacopoeia > Chemicals
- Drug metabolizing enzymes and transporters [br08309.html] > Drug metabolizing enzymes

## Comment
- Coumarin derivative
- Therapeutic category: 3332
- ATC code: B01AA03
- Chemical structure group: DG00149
- Product (DG00149): D00564<US> D01280<JP>

## Cross-references
- CAS: 2610-86-8
- PubChem: 7848343
- ChEBI: 32301
- LigandBox: D01280
- NIKKAJI: J7.630I
